Type: phenotype
Organism: Homo sapiens

Targets:
1. [this phenotype] up-regulates messenger RNA (small molecule) (indirect). PMID 32140746

Regulator: RNA_splicing
Identifier: SIGNOR-PH201